HNRNPC: innate immunity interactions
Curated in InnateDB. Organism: Homo sapiens.

EEB physically associates with HNRNPC (physical association). anti bait coimmunoprecipitation, epithelial cell, prostate gland, PMID 24457600
HNRNPC physically associates with CSF2 mRNA (physical association; CSF2 DNA). anti bait coimmunoprecipitation, eosinophilic myeloblast, peripheral blood, PMID 16273101
RNF2 (RING1B) physically associates with HNRNPC (physical association). anti bait coimmunoprecipitation, epithelial cell, prostate gland, PMID 24457600